Category: Basal body;Primary cilium transition zone
Organism: Homo sapiens
Source: HPA subcellular, additional location

Members (2):
ABRAXAS2, ADCY3